Organism: Homo sapiens

Steps (the source gives no order):

1. Defective B4GALT1 does not transfer Gal to a branch of keratan
The family of beta 4-galactosyltransferases (B4GALTs) is composed by at least six known members that mediate the transfer of galactose to N-glycan structures and either to begin or elongate keratan chains. Defective B4GALT1 is associated with congenital disorder of glycosylation type IId (B4GALT1-CDG, CDG-2d; MIM:607091), in which clinical symptoms are dominated by dysmorphic features, psychomotor and mental retardation, hypotonia, as well as blood coagulation abnormalities (Hansske et al. 2002). The mutant R345Kfs*6 results in a truncated, inactive polypeptide. Analysis of oligosaccharides from serum transferrin from these patients reveals loss of sialic acid and galactose residues (Hansske et al. 2002).
Failed reaction: it does not take place, and no products form. Normal inputs: UDP-Gal + Keratan(2)-PG
Location: Golgi lumen
Defective catalyst: B4GALT1 R345Kfs*6 [Golgi membrane], lacking its normal beta-N-acetylglucosaminylglycopeptide beta-1,4-galactosyltransferase activity (EC 2.4.1.38)
Where:
  UDP-Gal = UDP-alpha-D-galactose(2-)
  Keratan(2)-PG = any of Keratan(2)-ACAN, Keratan(2)-FMOD, Keratan(2)-KERA, Keratan(2)-LUM, Keratan(2)-OGN, Keratan(2)-OMD, Keratan(2)-PRELP
  Keratan(2)-ACAN: with N4-(N-acetylamino)glucosyl-L-asparagine
  Keratan(2)-FMOD: with N4-(N-acetylamino)glucosyl-L-asparagine
  Keratan(2)-KERA: with N4-(N-acetylamino)glucosyl-L-asparagine
  Keratan(2)-LUM: with N4-(N-acetylamino)glucosyl-L-asparagine
  Keratan(2)-OGN: with N4-(N-acetylamino)glucosyl-L-asparagine
  Keratan(2)-OMD: with N4-(N-acetylamino)glucosyl-L-asparagine
  Keratan(2)-PRELP: with N4-(N-acetylamino)glucosyl-L-asparagine
  B4GALT1 R345Kfs*6: with Replacement of residues 345 to 349 by KRQEK
PMID: 11901181

2. Defective B4GALT1 does not transfer Gal to the keratan chain
The family of beta 4-galactosyltransferases (B4GALTs) is composed by at least six known members that mediate the transfer of galactose to N-glycan structures and either to begin or elongate keratan chains. Defective B4GALT1 is associated with congenital disorder of glycosylation type IId (B4GALT1-CDG, CDG-2d; MIM:607091), in which clinical symptoms are dominated by dysmorphic features, psychomotor and mental retardation, hypotonia, as well as blood coagulation abnormalities (Hansske et al. 2002). The mutant R345Kfs*6 results in a truncated, inactive polypeptide. Analysis of oligosaccharides from serum transferrin from these patients reveals loss of sialic acid and galactose residues (Hansske et al. 2002).
Failed reaction: it does not take place, and no products form. Normal inputs: UDP-Gal + Keratan(1)-PG
Location: Golgi lumen
Defective catalyst: B4GALT1 R345Kfs*6 [Golgi membrane], lacking its normal beta-N-acetylglucosaminylglycopeptide beta-1,4-galactosyltransferase activity (EC 2.4.1.38)
Where:
  Keratan(1)-PG = any of Keratan(1)-ACAN, Keratan(1)-FMOD, Keratan(1)-KERA, Keratan(1)-LUM, Keratan(1)-OGN, Keratan(1)-OMD, Keratan(1)-PRELP
  Keratan(1)-ACAN: with N4-(N-acetylamino)glucosyl-L-asparagine
  Keratan(1)-FMOD: with N4-(N-acetylamino)glucosyl-L-asparagine
  Keratan(1)-KERA: with N4-(N-acetylamino)glucosyl-L-asparagine
  Keratan(1)-LUM: with N4-(N-acetylamino)glucosyl-L-asparagine
  Keratan(1)-OGN: with N4-(N-acetylamino)glucosyl-L-asparagine
  Keratan(1)-OMD: with N4-(N-acetylamino)glucosyl-L-asparagine
  Keratan(1)-PRELP: with N4-(N-acetylamino)glucosyl-L-asparagine
PMID: 11901181

3. Defective B4GALT1 does not transfer Gal to the N-glycan precursor
The family of beta 4-galactosyltransferases (B4GALTs) is composed by at least six known members that mediate the transfer of galactose to N-glycan structures and either to begin or elongate keratan chains. Defective B4GALT1 is associated with congenital disorder of glycosylation type IId (B4GALT1-CDG, CDG-2d; MIM:607091), in which clinical symptoms are dominated by dysmorphic features, psychomotor and mental retardation, hypotonia, as well as blood coagulation abnormalities (Hansske et al. 2002). The mutant R345Kfs*6 results in a truncated, inactive polypeptide. Analysis of oligosaccharides from serum transferrin from these patients reveals loss of sialic acid and galactose residues (Hansske et al. 2002).
Failed reaction: it does not take place, and no products form. Normal inputs: N-glycan-protein + UDP-Gal
Location: Golgi lumen
Defective catalyst: B4GALT1 R345Kfs*6 [Golgi membrane], lacking its normal beta-N-acetylglucosaminylglycopeptide beta-1,4-galactosyltransferase activity (EC 2.4.1.38)
Where:
  N-glycan-protein = any of N-glycan ACAN, N-glycan FMOD, N-glycan KERA, N-glycan LUM, N-glycan OGN, N-glycan OMD, N-glycan PRELP
  N-glycan ACAN: with N4-(N-acetylamino)glucosyl-L-asparagine
  N-glycan FMOD: with N4-(N-acetylamino)glucosyl-L-asparagine
  N-glycan KERA: with N4-(N-acetylamino)glucosyl-L-asparagine
  N-glycan LUM: with N4-(N-acetylamino)glucosyl-L-asparagine
  N-glycan OGN: with N4-(N-acetylamino)glucosyl-L-asparagine
  N-glycan OMD: with N4-(N-acetylamino)glucosyl-L-asparagine
  N-glycan PRELP: with N4-(N-acetylamino)glucosyl-L-asparagine
PMID: 11901181

Participating genes (8): ACAN, B4GALT1, FMOD, KERA, LUM, OGN, OMD, PRELP

Name of the pathway: Defective B4GALT1 causes B4GALT1-CDG (CDG-2d)
Reactome R-HSA-3656244

Part of: Diseases associated with glycosaminoglycan metabolism

Congenital disorders of glycosylation (CDG, previously called carbohydrate-deficient glycoprotein syndromes, CDGSs), are a group of hereditary multisystem disorders. They are characterized biochemically by hypoglycosylation of glycoproteins, diagnosed by isoelectric focusing (IEF) of serum transferrin. There are two types of CDG, types I and II. Type I CDG has defects in the assembly of lipid-linked oligosaccharides or their transfer onto nascent glycoproteins, whereas type II CDG comprises defects of trimming, elongation, and processing of protein-bound glycans. Clinical symptoms are dominated by severe psychomotor and mental retardation, as well as blood coagulation abnormalities (Jaeken 2013). B4GALT1-CDG (CDG type IId) is a multisystem disease, characterized by dysmorphic features, hydrocephalus, hypotonia and blood clotting abnormalities (Hansske et al. 2002).
PMID: 11901181, 23622397